Candidate Homo sapiens genes, from OCR of the figure and alias matching: NEB, TGFA, EGF, GRB2, NF1, TSC1, TSC2, MTOR, OPHN1, CPE, RHO

Caption: Memory genes identified in model systems overlap with genes identified in human mental retardation. Protein synthesis dysregulation, abnormal gene regulation and spine structure anomalies are commonly found in mental retardation. Interestingly, several of the genes involved in the signaling pathway affecting these phenotypes are responsible for learning or memory defects.
Paper: Fruit flies and intellectual disability. François V. Bolduc, et al. Fly (Austin). ;3(1):91-104. PMC3045854, F1
Pathway figure: Memory genes identified in model systems overlap with genes identified in human mental retardation
